MNXR166900: reaction in the MetaNetX namespace

Reaction: H(+) (MNXM1) + N-tetracosanoylsphinganine (MNXM64020) + O2 (MNXM735438) + NADPH (MNXM738702) = NADP(+) (MNXM5) + N-(2-hydroxytetracosanoyl)-sphinganine (MNXM63175) + H2O (WATER)
Mass and charge balanced.

The same reaction in each source database:
- Rhea 33659: N-tetracosanoylsphinganine + NADPH + O2 + H(+) = N-(2-hydroxytetracosanoyl)-sphinganine + NADP(+) + H2O
